varespladib
Bothrops jararaca, Comparative Toxicogenomics Database, MeSH C117948

Effects on cell and tissue processes:
- varespladib results in decreased phospholipase A2 activity (PMID 27571102)
